Possible Homo sapiens genes, matched automatically to the figure's text: MFAP1, INTS1, MUC7, INTS2, AKR1B10

Caption: Reaction mechanism for the complete cycle of PDE4-catalyzed hydrolysis of cAMP. For clarity, residues His164, His200, Asp201, Asp 318, Asn321, and Gln859 are hidden from view.
Paper: Fundamental Reaction Pathway and Free Energy Profile for Hydrolysis of Intracellular Second Messenger Adenosine 3',5'-Cyclic Monophosphate (cAMP) Catalyzed by Phosphodiesterase-4. Xi Chen, et al. J Phys Chem B. ;115(42):12208-12219. PMC3209513, Figure 7
Pathway figure: Reaction mechanism for the complete cycle of PDE4-catalyzed hydrolysis of cAMP
